NRAS mutant melanoma: biological behavior and future strategies for therapeutic management
NRAS mutant melanoma: biological behavior and future strategies for therapeutic management. Inna V. Fedorenko, et al. Oncogene. ;32(25):3009-3018. PMC3978385, F3

A. In normal melanocytes, cyclic AMP pathway activation promotes PKA-mediated inhibition of CRAF. Therefore MAPK signaling proceeds through BRAF rather than CRAF in these cells (left panel). B. In NRAS mutant melanoma, inhibition of PKA signaling due to enzymatic activity of phosphodiesterase (PDE) and negative feedback inhibition of BRAF due to activation of the MAPK pathway promotes CRAF-mediated MAPK signaling instead (right panel).

Possible Homo sapiens genes, matched automatically to the figure's text: GRB2, BRAF, MITF
